Organism: Saccharomyces cerevisiae S288C
Assembly: Heterodimer

Components:
- RAD4 (DNA repair protein RAD4, UniProt P14736), 1 copy
- RAD23 (UV excision repair protein RAD23, UniProt P32628), 1 copy

PDB structures: 2qsh, 2qsg, 2qst, 2qsf
Evidence: physical interaction evidence used in manual assertion (ECO:0000353); intact:EBI-391083
References: PMID 10915862

Complex: Nucleotide excision repair factor 2 complex
Complex Portal accession: CPX-1640
Also called: NEF2 complex; rad4-rad23 complex; Rad4/Rad23 complex; Rad23/Rad4 complex

Nucleotide excision repair damage-recognition heterodimer. Binds damaged DNA and recruits the NEF1 and NEF3 complexes. Rad4 inserts a beta-hairpin through the DNA duplex, causing the two damaged base pairs to flip out of the double helix. Lesion recognition does not appear to be based in structural discrimination between normal and damaged DNA by Rad4/XPC, but may be due to a ‘kinetic gating’ mechanism, whereby the DNA lesion selectivity arises mainly from the kinetic competition between Rad4-induced DNA opening and the residence time of Rad4 at a given site.

Gene Ontology: nucleotide-excision repair factor 2 complex (GO:0000111); damaged DNA binding (GO:0003684); nucleotide-excision repair, DNA damage recognition (GO:0000715)